# Human papilloma virus infection
Organism: Homo sapiens
Source: DisGeNet, disease

Members (3):
- CASP8, CCNA1, VAMP7